Reaction catalysed:
- holo-[BtrI ACP] + L-glutamate + ATP = gamma-L-glutamyl-[BtrI ACP] + ADP + phosphate
- 4-aminobutanoyl-[BtrI ACP] + L-glutamate + ATP = 4-(gamma-L-glutamylamino)butanoyl-[BtrI ACP] + ADP + phosphate + H(+)
Rhea reactions: holo-[BtrI ACP] + L-glutamate + ATP = gamma-L-glutamyl-[BtrI ACP] + ADP + phosphate (RHEA:53948); 4-aminobutanoyl-[BtrI ACP] + L-glutamate + ATP = 4-(gamma-L-glutamylamino)butanoyl-[BtrI ACP] + ADP + phosphate + H(+) (RHEA:53952)
Cofactors recorded on its proteins: Mg(2+) (1), Mn(2+) (1)
Pathways recorded on its proteins:
- Antibiotic biosynthesis; butirosin biosynthesis (1)

Swiss-Prot proteins (1 in 1 organisms):
- Niallia circulans (Bacillus circulans): btrJ (Q4H4E7)

This is EC 6.2.1.39, [butirosin acyl-carrier protein]--L-glutamate ligase.
Other names: [BtrI acyl-carrier protein]--L-glutamate ligase
Class: Ligases (EC 6.-.-.-) > Forming carbon-sulfur bonds (EC 6.2.-.-) > Acid--thiol ligases (EC 6.2.1.-)
Comments:
- Catalyzes two steps in the biosynthesis of the side chain of the aminoglycoside antibiotics of the butirosin family.
- The enzyme adds one molecule of L-glutamate to a dedicated acyl-carrier protein, and following decarboxylation of the product by EC 4.1.1.95, adds a second L-glutamate molecule.
